Organism: Francisella tularensis subsp. holarctica (strain OSU18)

Member: Elongation factor P, gene efp (FTH_0176), UniProt Q0BNX7
  Location: Cytoplasm
  Function: Involved in peptide bond synthesis. Alleviates ribosome stalling that occurs when 3 or more consecutive Pro residues or the sequence PPG is present in a protein, possibly by augmenting the peptidyl transferase activity of the ribosome. Modification of Lys-34 is required for alleviation.
  Evidence for the pathway: by sequence model

Pathway: polypeptide chain elongation (protein biosynthesis) in Francisella tularensis subsp. holarctica (strain OSU18).
